MNXR103937: RE3506

Reaction: 20-hydroxy-leukotriene B5 (MNXM164164) + NADP(+) (MNXM5) + H2O (WATER) = leukotriene B5 (MNXM59982) + O2 (MNXM735438) + NADPH (MNXM738702)
Mass and charge balanced.

The same reaction in each source database:
- BiGG RE3506C (RE3506): H2O H2O + Nicotinamide adenine dinucleotide phosphate + 20-hydroxy-leukotriene B5 = H+ + Nicotinamide adenine dinucleotide phosphate - reduced + O2 O2 + Leukotriene B5
- BiGG RE3506R (RE3506): H2O H2O + Nicotinamide adenine dinucleotide phosphate + 20-hydroxy-leukotriene B5 = H+ + Nicotinamide adenine dinucleotide phosphate - reduced + O2 O2 + Leukotriene B5
- VMH RE3506C: O2 + h + Nicotinamide adenine dinucleotide phosphate - reduced + leukotriene B5 => Water + Nicotinamide adenine dinucleotide phosphate + 20-hydroxy-leukotriene B5
- VMH RE3506R: O2 + h + Nicotinamide adenine dinucleotide phosphate - reduced + leukotriene B5 => Water + Nicotinamide adenine dinucleotide phosphate + 20-hydroxy-leukotriene B5
